An enzyme

[Reaction]
  arsenite + acceptor = arsenate + reduced acceptor

[Reactions in KEGG]
  Arsenite + Acceptor <=> Arsenate ion + Reduced acceptor (R05752)

[Substrates]
  arsenite; acceptor

[Products]
  arsenate; reduced acceptor

This enzyme is arsenate reductase (donor).
EC 1.20.99.1
Class: Oxidoreductases > Acting on phosphorus or arsenic in donors > With unknown physiological acceptors
Systematic name: arsenate:acceptor oxidoreductase
Also called: arsenate:(acceptor) oxidoreductase

[Comment]
  Benzyl viologen can act as an acceptor. Unlike EC 1.20.4.1, arsenate reductase (glutaredoxin), reduced glutaredoxin cannot serve as a reductant.

[Orthologs]
  arsenate reductase (donor) subunit ArrA (arrA, K28466)

[History]
  EC 1.20.99.1 created 2000 as EC 1.97.1.6, transferred 2001 to EC 1.20.99.1

[References]
  Krafft T and Macy JM. Purification and characterization of the respiratory arsenate reductase of Chrysiogenes arsenatis. Eur J Biochem 255:647-53 (1998) PMID:9738904
  Radabaugh TR and Aposhian HV. Enzymatic reduction of arsenic compounds in mammalian systems: reduction of arsenate to arsenite by human liver arsenate reductase. Chem Res Toxicol 13:26-30 (2000) PMID:10649963
